Organism: Homo sapiens

Regulation collected from pathway and interaction resources:
1. TP53 (Cellular tumor antigen p53) represses transcription of [this gene product] [TransmiR; PMID 26886852]

Target: hsa-miR-3662
Identifier: MIMAT0018083